(E)-2-pentenol (cpd23790) in ModelSEED biochemistry

formula C5H10O, charge 0, mass 86.0; SMILES CC/C=C/CO; InChIKey BTSIZIIPFNVMHF-ONEGZZNKSA-N

Synonyms: (2E)-2-penten-1-ol; (2E)-pent-2-en-1-ol; (E)-pent-2-en-1-ol; (E)-2-penten-1-ol; 2-(E)-penten-1-ol; trans-2-penten-1-ol; trans-2-pentenol

MetaCyc CPD-13229; ChEBI 89943

Formed in:
- NADPH + H+ + (E)-2-penten-1-al <=> NADP + (E)-2-pentenol (rxn19091, EC 1.1.1.-)
Consumed in:
- NAD + (E)-2-pentenol <=> NADH + H+ + (E)-2-penten-1-al (rxn35981, EC 1.1.1.71)
- NADP + H+ + (E)-2-pentenol <=> NADPH + pentanal (rxn35986, EC 1.1.1.71)
- NAD + H+ + (E)-2-pentenol <=> NADH + pentanal (rxn35987, EC 1.1.1.71)